A compound

## Properties
  Formula: C24H35NO3
  Exact mass: 385.2617
  Mol weight: 385.5396

The compound described above: Ovatine
KEGG compound C08703

## Cross-references
  CAS: 68719-14-2
  PubChem: 10896
  ChEBI: 7807
  3DMET: B05281
  NIKKAJI: J2.766.710D
